2-(4-(2-carboxyethyl)phenethylamino)-5'-N-ethylcarboxamidoadenosine
organism not stated, Comparative Toxicogenomics Database, MeSH C061282

Interactions in context:
- 2-(4-(2-carboxyethyl)phenethylamino)-5'-N-ethylcarboxamidoadenosine binds to and results in decreased activity of ADORA2A protein (PMID 10591873)
- 2-(4-(2-carboxyethyl)phenethylamino)-5'-N-ethylcarboxamidoadenosine binds to and results in increased activity of ADORA2A protein (PMID 12523489, 12590138, 15849377)
